BCAN: pathway-derived functional interactions
Reactome functional interaction network. Organism: Homo sapiens.

- BCAN is acted on by [catalysis] ADAMTS4, ADAMTS5, B3GALT6, B3GAT1, B3GAT2, B3GAT3, B4GALT7, CHPF, CHPF2, CHST11, CHST12, CHST13, CHST14, CHST15, CHST3, CHST7, CHST9, CHSY1, CHSY3, CSGALNACT1, CSGALNACT2, DSE, DSEL, MMP1, MMP10, MMP13, MMP19, MMP2, MMP3, MMP7, MMP8, UST, XYLT1, XYLT2.
- BCAN is functionally linked, without direction, to [same complex, shared input] TNC, TNR.
- BCAN is functionally linked, without direction, to [shared input] BGN, CSPG4, CSPG5, DCN, NCAN, VCAN.